Ni(II)-pyridinium-3,5-bisthiocarboxylate mononucleotide
KEGG compound C21769

## Properties
  Formula: C12H13NNiO9PS2
  Exact mass: 467.9123
  Mol weight: 469.03

## Reactions
  Ni(II)-pyridinium-3,5-bisthiocarboxylate mononucleotide <=> Pyridinium-3,5-bisthiocarboxylate mononucleotide + Nickel(2+) (R11921, EC 4.99.1.12)

## Cross-references
  PubChem: 354264359
